Curated chemical-gene interactions, Comparative Toxicogenomics Database
Organism: Homo sapiens

Interactions in context:
- ALB protein binds to and affects the transport of the compound (PMID 8831264)

Compound: 3-toluic acid (MeSH C009503)
